3-deoxy-D-manno-octulosonate biosynthesis in Acinetobacter baumannii (strain AB307-0294)

Class: Carbohydrate biosynthesis

Sub-pathway: 3-deoxy-D-manno-octulosonate from D-ribulose 5-phosphate
Step 2 of 3: 2-dehydro-3-deoxyphosphooctonate aldolase, gene kdsA (ABBFA_001556), UniProt B7H226, EC 2.5.1.55
  D-arabinose 5-phosphate + phosphoenolpyruvate + H2O = 3-deoxy-alpha-D-manno-2-octulosonate-8-phosphate + phosphate [RHEA:14053]
  Location: Cytoplasm
  Evidence for the pathway: by sequence model
